MNXR185330: sn-1 linoleoyl-lipid 6-desaturase

Reaction: (6Z,9Z,12Z)-octadecatrienoyl-containing glycerolipid + 2 Oxidized-ferredoxins + 2 H2O = 2 Reduced-ferredoxins + O2 + Linoleoyl-[glycerolipid]
Not balanced or not checked.
Compounds:
- (6Z,9Z,12Z)-octadecatrienoyl-containing glycerolipid (MNXM11636; chebi:90081), C18H29O*, charge 0, SMILES [*]C(=O)CCCC/C=C\C/C=C\C/C=C\CCCCC
- Oxidized-ferredoxins (MNXM588581; seedM:cpd27757), Fe2S2*8, charge 6, SMILES [*][*][Fe+3]1([*][*])S[Fe+3]([*][*])([*][*])S1
- H2O (WATER; mnx:WATER), H2O, charge 0, SMILES [H]O[H]
- Reduced-ferredoxins (MNXM681091; seedM:cpd28082), Fe2S2*8, charge 5, SMILES [*][*][Fe+2]1([*][*])S[Fe+3]([*][*])([*][*])S1
- O2 (MNXM735438; chebi:15379), O2, charge 0, SMILES O=O
- Linoleoyl-[glycerolipid] (MNXM8846; keggC:C21529), C18H31O*, charge 0, SMILES [*]C(=O)CCCCCCC/C=C\C/C=C\CCCCC
EC numbers: 1.14.19.46 (sn-1 linoleoyl-lipid 6-desaturase)

The same reaction in each source database:
- ModelSEED rxn43721: O2 + 2 H+ + Linoleoyl-groups + 2 Reduced-ferredoxins = 2 H2O + Gamma-linolenoyl-groups + 2 Oxidized-ferredoxins
